EC 2.4.1.47: N-acylsphingosine galactosyltransferase (BRENDA)
Reaction: UDP-alpha-D-galactose + a ceramide = UDP + a D-galactosylceramide
Class: Transferases > Glycosyltransferases > Hexosyltransferases
Synonyms: ceramide galactosyltransferase, galactosyltransferase, uridine diphosphogalactose-acylsphingosine, GALT, UDP galactose-N-acylsphingosine galactosyltransferase, uridine diphosphogalactose-acylsphingosine galactosyltransferase
KEGG pathways: Sphingolipid metabolism
MetaCyc pathways: gala-series glycosphingolipids biosynthesis

Protein in Rattus norvegicus: 1 month old [Basu 1971]; 15-20 days old [Neskovic 1981, Neskovic 1976]; Sprague-Dawley rats, 18-25 days old [Constantino-Ceccarini 1981]; 15-16 days old [Berardi 1988]; studied in [Bosio 1996a, Fujino 1969]; Wistar rats; 7, 14 and 21 days old [Padmini 1989]; Wistar rats; 20 days old [Schulte 1995]; overexpression in transgenic Mus musculus [Fewou 2005]; isoform GalT-1, expression in CHOlec8 cells [Sprong 2003]
Natural substrates and products in Rattus norvegicus: last step in biosynthesis of cerebrosides [Padmini 1989]; oligodendrocyte-specific enzyme is involved in the biosynthesis of the oligodendrocyte- and myelin-specific cerebrosides, time-regulated CGT expression with a peak around postnatal days 15-25 [Schulte 1995]; UDP-galactose + ceramide -> UDP + D-galactosylceramide [Fujino 1969]; enzyme ensures a supply of UDP-galactose in the endoplasmic reticulum lumen by retaining UDP-galactose transporter in a molecular complex [Sprong 2003]
Substrates and products in Rattus norvegicus: UDPgalactose + 2-(2-hydroxyacyl)sphingosine -> 1-(beta-D-galactosyl)-2-(2-hydroxyacyl)sphingosine + UDP (product: i.e. 2-hydroxy fatty acid galactosylceramide) [Basu 1971]; not: glucosylceramide, lactosylceramide, asialo GM2ganglioside [Neskovic 1981]; not: ceramide containing nonhydroxy fatty acids [Neskovic 1981]; UDPgalactose + 2-(2-hydroxyacyl)sphingosine -> 1-(beta-D-galactosyl)-2-(2-hydroxyacyl)sphingosine + UDP (i.e. 2-hydroxy fatty acid ceramide; product: cerebroside) [Neskovic 1981, Padmini 1989]; UDPgalactose + 2-(2-hydroxyacyl)sphingosine -> 1-(beta-D-galactosyl)-2-(2-hydroxyacyl)sphingosine + UDP (i.e. 2-hydroxy fatty acid ceramide; product: 2-hydroxy fatty acid cerebroside) [Neskovic 1981]; UDPgalactose + 2-(2-hydroxyacyl)sphingosine -> 1-(beta-D-galactosyl)-2-(2-hydroxyacyl)sphingosine + UDP (i.e. 2-hydroxy fatty acid ceramide; product: i.e. 2-hydroxy fatty acid galactosylceramide) [Neskovic 1981]; UDPgalactose + 2-(2-hydroxyacyl)sphingosine -> 1-(beta-D-galactosyl)-2-(2-hydroxyacyl)sphingosine + UDP [Constantino-Ceccarini 1981, Neskovic 1976, Bosio 1996a]; UDPgalactose + 2-(2-hydroxyacyl)sphingosine -> 1-(beta-D-galactosyl)-2-(2-hydroxyacyl)sphingosine + UDP (product: cerebroside) [Schulte 1995]; UDP-galactose + ceramide -> UDP + D-galactosylceramide (erythro-ceramides, unsaturated ceramides and bound sphingosines are more active than threo-ceramides, saturated and free sphingosines) [Fujino 1969]
Metals and ions in Rattus norvegicus: Mg2+ (stimulates) [Basu 1971, Constantino-Ceccarini 1981]; Mn2+ (stimulates) [Basu 1971, Constantino-Ceccarini 1981]; Mg2+ (Mg2+ required rather than Mn2+) [Constantino-Ceccarini 1981]; Mn2+ (Mg2+ required rather than Mn2+) [Constantino-Ceccarini 1981]
Activators (+) in Rattus norvegicus: phosphatidylcholine (stimulates) [Neskovic 1981]; phosphatidylethanolamine (stimulates) [Neskovic 1981]; Phospholipids (addition to incubation mixture containing Triton X-100 increases activity) [Neskovic 1981]; phosphatidylcholine (optimum phospholipid requirement of phosphatidylethanolamine: phosphatidylcholine of 5:1 with 2.5fold stimulation, Na cholate prevents stimulation) [Berardi 1988]; phosphatidylethanolamine (optimum phospholipid requirement of phosphatidylethanolamine: phosphatidylcholine of 5:1 with 2.5fold stimulation, Na cholate prevents stimulation) [Berardi 1988]; Phospholipids (optimum phospholipid requirement of phosphatidylethanolamine: phosphatidylcholine of 5:1 with 2.5fold stimulation, Na cholate prevents stimulation) [Berardi 1988]
Inhibitors (-) in Rattus norvegicus: DL-sphingosine [Basu 1971, Neskovic 1981]; Detergents (inhibition by excess detergent) [Neskovic 1981]; Octanoyl-D-threo-p-nitro-1-phenyl-2-amino-1,3-propanediol [Neskovic 1981]; Protein inhibitor (from brain, kidney, spleen and liver of rat and other animals) [Neskovic 1981]; sodium deoxycholate (strong inhibition) [Neskovic 1981]; sodium taurocholate (strong inhibition) [Neskovic 1981]; sodium taurodeoxycholate (strong inhibition) [Neskovic 1981]; Detergents [Constantino-Ceccarini 1981]; Phospholipase A (almost complete inactivation) [Neskovic 1976]; Phospholipase C (56% loss of activity) [Neskovic 1976]; nutritional inadequacy during the active growth phase of the brain causes significantly diminished enzyme activity [Padmini 1989]
KM in Rattus norvegicus: 0.018 mM for 2-(2-hydroxyacyl)sphingosine (Km value for ceramide is influenced by its dispersion state, in presence of 2 mM Triton S-100 biphasic kinetics are observed with increasing ceramide concentration, yielding two apparent Km values of 0.018 and 0.15 mM) [Neskovic 1981]; 0.027-0.034 mM for UDPgalactose [Neskovic 1981]; 0.15 mM for 2-(2-hydroxyacyl)sphingosine (Km value for ceramide is influenced by its dispersion state, in presence of 2 mM Triton S-100 biphasic kinetics are observed with increasing ceramide concentration, yielding two apparent Km values of 0.018 and 0.15 mM) [Neskovic 1981]
Specific activity in Rattus norvegicus: 0.002733 µmol/min/mg [Neskovic 1981]; 0.001455 µmol/min/mg [Neskovic 1976]; more, specific activity is maximal at about 21 days and then gradually declines [Padmini 1989]
Localisation in Rattus norvegicus: microsome [Neskovic 1981, Constantino-Ceccarini 1981, Neskovic 1976, Schulte 1995, Fujino 1969]; membrane (membrane-bound) [Constantino-Ceccarini 1981, Neskovic 1976]; endoplasmic reticulum (translation product with N-terminal 20 amino acids signal sequence, C-terminal 23 amino acids transmembrane domain and KKVK endoplasmic reticulum retention signal) [Bosio 1996a]; membrane (with C-terminal 23 amino acids transmembrane domain) [Bosio 1996a]; smooth endoplasmic reticulum (smooth endoplasmic reticulum, with C-terminal endoplasmic reticulum membrane retention signal, C-terminal 20 residue transmembrane domain as anchor of enzyme in the membrane of the ER) [Schulte 1995]; activity can also be found to a minor degree in mitochondrial fraction [Fujino 1969]; endoplasmic reticulum [Sprong 2003]
Source tissue in Rattus norvegicus: brain [Basu 1971, Neskovic 1981, Constantino-Ceccarini 1981, Neskovic 1976, Berardi 1988, Bosio 1996a, Schulte 1995, Fujino 1969]; brain (cerebrum, cerebellum and brain stem of 14 and 21 days old rats, whole brain of 7 days old rats) [Padmini 1989]; brain stem (cerebrum, cerebellum and brain stem of 14 and 21 days old rats) [Padmini 1989]; cerebellum (cerebrum, cerebellum and brain stem of 14 and 21 days old rats) [Padmini 1989]; cerebrum (cerebrum, cerebellum and brain stem of 14 and 21 days old rats) [Padmini 1989]; kidney (only weakly expressed in) [Schulte 1995]; oligodendrocyte (oligodendrocyte-specific enzyme) [Schulte 1995]; oligodendrocyte (overexpression of enzyme results in 4fold increase in activity and concomitant decrease in alpha-hydroxylated galactosylceramide and significant up-regulation of the myelin and lymphocyte protein) [Fewou 2005]
Post-translational modification in Rattus norvegicus: lipoprotein [Neskovic 1981]; phospholipoprotein (intact phospholipids required for full activity, high phospholipid content) [Neskovic 1976]; glycoprotein (high mannose glycoprotein) [Bosio 1996a, Schulte 1995]; glycoprotein (translation product with 3 putative N-glycosylation sites) [Bosio 1996a]; glycoprotein (3 putative glycosylation sites at Asn-78, Asn-333 and Asn-442, but only Asn-78 and Asn-333 are glycosylated, deglycosylated 59 kDa core protein is still enzymatically active) [Schulte 1995]
Variants in Rattus norvegicus: overexpression of enzyme results in 4fold increase in activity and concomitant decrease in alpha-hydroxylated galactosylceramide and significant up-regulation of the myelin and lymphocyte protein. Animals developed a progressive hindlimb paralysis and demyelination in the central nervous system [Fewou 2005]; cotransfection of enzyme and UDP-galactose transporter retains UDP-galactose transporter in the endoplasmic reticulum, where it forms a complex with enzyme [Sprong 2003]
Subunits in Rattus norvegicus: x * 53000, SDS-PAGE [Berardi 1988]; x * 64000 [Bosio 1996a]; x * 64000, glycosylated protein, x * 59000, deglycosylated protein with glycopeptidase F, SDS-PAGE [Schulte 1995]; x * 54000, SDS-PAGE [Sprong 2003]; enzyme forms a complex with UDP-galactose transporter in the endoplasmic reticulum [Sprong 2003]
Molecular weight in Rattus norvegicus: 400000-500000 Da (lipoprotein complex) [Neskovic 1981]; 400000-500000 Da (enzyme-phospholipid-detergent complex, gel filtration) [Neskovic 1976]; 53000 Da (x * 53000, SDS-PAGE) [Berardi 1988]; 64000 Da (x * 64000) [Bosio 1996a]; 59000 Da (x * 64000, glycosylated protein, x * 59000, deglycosylated protein with glycopeptidase F, SDS-PAGE) [Schulte 1995]; 64000 Da (x * 64000, glycosylated protein, x * 59000, deglycosylated protein with glycopeptidase F, SDS-PAGE) [Schulte 1995]; 54000 Da (x * 54000, SDS-PAGE) [Sprong 2003]
pH optimum in Rattus norvegicus: 7.8-8.2 [Neskovic 1981]; 8.5 [Constantino-Ceccarini 1981]; 7.8 (assay at) [Fujino 1969]
Temperature optimum in Rattus norvegicus: 37 °C (assay at) [Basu 1971, Constantino-Ceccarini 1981, Fujino 1969]; 27 °C (assay at) [Neskovic 1981]
Stability in Rattus norvegicus: glycerol stabilizes [Neskovic 1981, Neskovic 1976]; in presence of glycerol the enzyme can be frozen and rethawed several times without appreciable loss of stability [Neskovic 1981]; rapidly inactivated by repeated freezing and thawing [Constantino-Ceccarini 1981]; stable in membrane-bound form, activity resisted destruction by pronase treatment at 4°C [Neskovic 1976]
Storage in Rattus norvegicus: -20°C, 50% w/v glycerol, 1 month, about 30% loss of activity [Neskovic 1981, Neskovic 1976]; 0°C, 1 day, 50% loss of activity [Neskovic 1976]
Cloning in Rattus norvegicus: cloning of the full-length CGT cDNA, open reading frame of 1623 bp encodes a 541 amino acids core protein [Bosio 1996a, Schulte 1995]; time-regulated CGT expression [Schulte 1995]
Purification in Rattus norvegicus: 105fold [Neskovic 1976]; copurified with the L-glutamate/aspartate neurotransmitter transporter GLAST-1 of the central nervous system [Schulte 1995]; partial [Fujino 1969]

Protein in Homo sapiens: studied in [Bosio 1996a, Kapitonov 1997, Bosio 1996b, Tencomnao 2001]; UGT8 (Q16880) [Rzechonek 2016, Pannuzzo 2016]
Natural substrates and products in Homo sapiens: final step of galactosylceramide synthesis, which plays a role in myelin formation, signal transduction and oligodendrocyte development [Kapitonov 1997]; UDPgalactose + 2-(2-hydroxyacyl)sphingosine -> 1-(beta-D-galactosyl)-2-(2-hydroxyacyl)sphingosine + UDP (key enzymatic step in the biosynthesis of the galactocerebrosides, cell-specific and highly time-regulated expression of the CGT gene in the terminal differentiated oligodendrocytes of CNS and in Schwann cells of PNS; product: galactocerebroside) [Bosio 1996b]; UDPgalactose + 2-(2-hydroxyacyl)sphingosine -> 1-(beta-D-galactosyl)-2-(2-hydroxyacyl)sphingosine + UDP (key enzyme in the biosynthesis of galactocerebroside, the most abundant glycosphingolipid in the myelin sheath; product: galactocerebroside) [Tencomnao 2001]
Substrates and products in Homo sapiens: UDPgalactose + 2-(2-hydroxyacyl)sphingosine -> 1-(beta-D-galactosyl)-2-(2-hydroxyacyl)sphingosine + UDP [Bosio 1996a, Tencomnao 2001]; UDPgalactose + 2-(2-hydroxyacyl)sphingosine -> 1-(beta-D-galactosyl)-2-(2-hydroxyacyl)sphingosine + UDP (i.e. 2-hydroxy fatty acid ceramide; product: i.e. 2-hydroxy fatty acid galactosylceramide) [Kapitonov 1997]; UDPgalactose + 2-(2-hydroxyacyl)sphingosine -> 1-(beta-D-galactosyl)-2-(2-hydroxyacyl)sphingosine + UDP (product: galactoceramide) [Bosio 1996b]
Inhibitors (-) in Homo sapiens: zoledronate (optimal inhibitor of human ceramide galactosyltransferase, showing a favorable steric hindrance factor in contrast to other inhibitors or UDP-gal. It exhibits binding sites distributed homogeneously that can bind simultaneously) [Pannuzzo 2016]
Localisation in Homo sapiens: endoplasmic reticulum [Bosio 1996a]; membrane [Bosio 1996a]; endoplasmic reticulum (with endoplasmic reticulum retention signal) [Kapitonov 1997]; endoplasmic reticulum membrane (integrated into ER membrane, enzymatically active part of CGT may be oriented toward the lumen of the ER) [Bosio 1996b]; membrane (with transmembrane helical domain, hydrophobic sequence of 20 amino acids in the C-terminal domain) [Bosio 1996b]
Source tissue in Homo sapiens: glioma cell (N-370 FG cells) [Kapitonov 1997, Tencomnao 2001]; glioma cell (human fetal glioma cell line) [Kapitonov 1997]; LAN5 cell (neuroblastoma cell line) [Tencomnao 2001]; oligodendroglioma cell (HOG cell line) [Tencomnao 2001]
Post-translational modification in Homo sapiens: glycoprotein [Bosio 1996a, Bosio 1996b]; with 3 N-linked glycosylation sites [Kapitonov 1997]
Temperature optimum in Homo sapiens: 37 °C (assay at) [Kapitonov 1997]
Crystal structure in Homo sapiens: molecular modeling of structure and docking of UDP-Gal, inhibitor zoledronate and inhibitor derivatives. substrate UDP-Gal interacts with amino acids A295, G296, R322, Q343, H358, N362, S363, F380, H383 [Pannuzzo 2016]
Cloning in Homo sapiens: cloning and characterization of the CGT gene, chromosomal localization as a single-copy gene to 4q26 [Bosio 1996a, Bosio 1996b]; isolation of the complete copy of CGT cDNA, which is cloned into a pCR 3.1 expression vector, transfection of polyoma virus LT antigen-expressing CHO cells and expression [Kapitonov 1997]; nucleotide sequence of the cDNA, single-copy gene [Kapitonov 1997, Bosio 1996b]; cell-specific and highly time-regulated expression of the CGT gene in the terminal differentiated oligodendrocyte of CNS and in Schwann cells of PNS [Bosio 1996b]; transcriptional regulation of the CGT gene, 2.3 kb CGT promoter [Tencomnao 2001]
Application in Homo sapiens: medicine (study of CGT expression and polymorphism may provide a clue for the understanding of neuropathological diseases involving myelin and myelination) [Kapitonov 1997]; medicine (study on UGT8 expression in tissue specimens of primary and corresponding metastatic lung tumors in 19 non-small cell lung carcinoma patients undergoing surgery. The majority of both lung primary and metastatic tumor tissues are positive in UGT8 signals. The cytoplasmic expression of UGT8 is found in 68.4% of cases of primary tumors and 82.2% of metastases, with a positive correlation between the UGT8 expression in both tumor tissues. The normal tissue adjacent to tumors shows no positive UGT8 staining. There is no appreciable difference in UGT8 expression depending on the clinical stage of non-small cell lung carcinoma or lymph node involvement found nor is there any association between UGT8 expression in tumor tissues and patients' survival time. UGT8, although enhanced in non-small cell lung carcinoma tissues, does not meet the criteria of a lung tumor marker) [Rzechonek 2016]
Names used in Homo sapiens: UGT8 [Rzechonek 2016, Pannuzzo 2016]

Protein in Gallus gallus: 19-20 days old embryos [Basu 1971]; studied in [Kapitonov 1997]
Natural substrates and products in Gallus gallus: UDPgalactose + 2-(2-hydroxyacyl)sphingosine -> 1-(beta-D-galactosyl)-2-(2-hydroxyacyl)sphingosine + UDP (i.e. 2-hydroxy fatty acid ceramide, synthesis of cerebroside) [Basu 1971]; UDPgalactose + 2-(2-hydroxyacyl)sphingosine -> 1-(beta-D-galactosyl)-2-(2-hydroxyacyl)sphingosine + UDP (enzyme may play an important role in the synthesis of at least one type of myelin) [Basu 1971]
Substrates and products in Gallus gallus: not: galactose, galactose-1-phosphat, ADP-galactose [Basu 1971]; UDPgalactose + 2-(2-hydroxyacyl)sphingosine -> 1-(beta-D-galactosyl)-2-(2-hydroxyacyl)sphingosine + UDP (highly specific; product: product: galactocerebroside containing 2-hydroxy fatty acids linked to the amino group of the sphingosine moiety) [Basu 1971]; UDPgalactose + 2-(2-hydroxyacyl)sphingosine -> 1-(beta-D-galactosyl)-2-(2-hydroxyacyl)sphingosine + UDP (ceramide containing 2-hydroxystearic acid as the predominant fatty acid; product: product: galactocerebroside containing 2-hydroxy fatty acids linked to the amino group of the sphingosine moiety) [Basu 1971]; UDPglucose + 2-(2-hydroxyacyl)sphingosine -> glucocerebroside + UDP (at 7-10% of the activity with UDP-galactose) [Basu 1971]; UDPgalactose + 2-(2-hydroxyacyl)sphingosine -> 1-(beta-D-galactosyl)-2-(2-hydroxyacyl)sphingosine + UDP [Kapitonov 1997]
Metals and ions in Gallus gallus: Ca2+ (stimulates at 10 mM, dialyzed enzyme has requirement for divalent cations) [Basu 1971]; Mg2+ (stimulates) [Basu 1971]; Mg2+ (dialyzed enzyme has requirement for divalent cations, optimal stimulation at 5 mM) [Basu 1971]; Mn2+ (stimulates) [Basu 1971]; Mn2+ (at 10 mM, dialyzed enzyme has requirement for divalent cations) [Basu 1971]; not activated by Cu2+, Fe2+, Co2+, Ni2+, Zn2+, Cd2+ [Basu 1971]
Inhibitors (-) in Gallus gallus: DL-sphingosine (at higher concentrations) [Basu 1971]
KM in Gallus gallus: 0.04 mM for UDPgalactose [Basu 1971]; 0.11 mM for 2-(2-hydroxyacyl)sphingosine [Basu 1971]
Source tissue in Gallus gallus: brain [Basu 1971, Kapitonov 1997]; embryo (maximal activity in 19-20 day-old embryos) [Basu 1971]
pH optimum in Gallus gallus: 7.7 (in bicine buffer) [Basu 1971]
Temperature optimum in Gallus gallus: 37 °C (assay at) [Basu 1971, Kapitonov 1997]
Stability in Gallus gallus: freezing causes 80-85% loss of activity, 2-mercaptoethanol protects against inactivation by freezing [Basu 1971]
Storage in Gallus gallus: 4°C, dialyzed enzyme, 0.1% 2-mercaptoethanol, 0.32 M sucrose, 7 days, stable [Basu 1971]
Cloning in Gallus gallus: CGT cDNA is cloned, single-copy gene [Kapitonov 1997]

Protein in Mus musculus: 15-19 days old [Morell 1969]; studied in [Bosio 1996a]
Natural substrates and products in Mus musculus: UDPgalactose + 2-(2-hydroxyacyl)sphingosine -> 1-(beta-D-galactosyl)-2-(2-hydroxyacyl)sphingosine + UDP (i.e. 2-hydroxy fatty acid ceramide, synthesis of cerebroside) [Morell 1969]; key enzyme in the biosynthesis of cerebrosides and sulfatides, cell-specific and highly time-regulated expression of the CGT gene is thought to play an important role in oligodendrocyte and Schwann cell differentiation [Bosio 1996a]
Substrates and products in Mus musculus: not: ceramide containing nonhydroxy fatty acids [Morell 1969]; UDPgalactose + 2-(2-hydroxyacyl)sphingosine -> 1-(beta-D-galactosyl)-2-(2-hydroxyacyl)sphingosine + UDP (highly specific; product: 2-hydroxy fatty acid cerebroside) [Morell 1969]; UDPgalactose + 2-(2-hydroxyacyl)sphingosine -> 1-(beta-D-galactosyl)-2-(2-hydroxyacyl)sphingosine + UDP (highly specific; product: i.e. 2-hydroxy fatty acid galactosylceramide) [Morell 1969]; UDPgalactose + 2-(2-hydroxyacyl)sphingosine -> 1-(beta-D-galactosyl)-2-(2-hydroxyacyl)sphingosine + UDP (i.e. 2-hydroxy fatty acid ceramide; product: 2-hydroxy fatty acid cerebroside) [Morell 1969]; UDPgalactose + 2-(2-hydroxyacyl)sphingosine -> 1-(beta-D-galactosyl)-2-(2-hydroxyacyl)sphingosine + UDP (i.e. 2-hydroxy fatty acid ceramide; product: i.e. 2-hydroxy fatty acid galactosylceramide) [Morell 1969]; UDPgalactose + 2-(2-hydroxyacyl)sphingosine -> 1-(beta-D-galactosyl)-2-(2-hydroxyacyl)sphingosine + UDP [Bosio 1996a]
Localisation in Mus musculus: microsome [Morell 1969]
Source tissue in Mus musculus: brain [Morell 1969, Bosio 1996a]
Cloning in Mus musculus: CGT gene is cloned, sequenced and characterized, cell-specific and highly time-regulated expression of the gene [Bosio 1996a]

Protein in Canis lupus familiaris: studied in [Niimura 2010]
Activators (+) in Canis lupus familiaris: HSP70 (dog heat shock protein 70 increases production of lactosylceramide to 156%) [Niimura 2010]
Expression in Canis lupus familiaris: up-regulated (after 24 h under a 42°C heat stress, GalT mRNA significantly increased to 221%) [Niimura 2010]
Source tissue in Canis lupus familiaris: kidney [Niimura 2010]; MDCK cell [Niimura 2010]
Names used in Canis lupus familiaris: ceramide galactosyltransferase [Niimura 2010]; GALT [Niimura 2010]

Protein in Chlorocebus sabaeus: studied in [Niimura 2010]
Expression in Chlorocebus sabaeus: up-regulated (after 17 h under a 42°C heat stress, GalT mRNA increased to 133%) [Niimura 2010]
Source tissue in Chlorocebus sabaeus: COS-7 cell [Niimura 2010]; kidney [Niimura 2010]
Names used in Chlorocebus sabaeus: ceramide galactosyltransferase [Niimura 2010]; GALT [Niimura 2010]

Protein in Cavia porcellus: 3 days old [Basu 1971]
Source tissue in Cavia porcellus: brain [Basu 1971]

Protein in Sus scrofa: fetus [Basu 1971]
Source tissue in Sus scrofa: brain [Basu 1971]

Natural substrates and products in Rattus norvegicus Wistar: oligodendrocyte-specific enzyme is involved in the biosynthesis of the oligodendrocyte- and myelin-specific cerebrosides, time-regulated CGT expression with a peak around postnatal days 15-25 [Schulte 1995]
Substrates and products in Rattus norvegicus Wistar: UDPgalactose + 2-(2-hydroxyacyl)sphingosine -> 1-(beta-D-galactosyl)-2-(2-hydroxyacyl)sphingosine + UDP (product: cerebroside) [Schulte 1995]

References:
[Morell 1969] Morell, P.; Radin, N.S. Synthesis of cerebroside by brain from uridine diphosphate galactose and ceramide containing hydroxy fatty acid (1969), Biochemistry, 8, 506-512.
[Basu 1971] Basu, S.; Schultz, A.M.; Basu, M.; Roseman, S. Enzymatic synthesis of galactocerebroside by a galactosyltransferase from embryonic chicken brain (1971), J. Biol. Chem., 246, 4272-4279.
[Neskovic 1981] Neskovic, N.M.; Mandel, P.; Gatt, S. UDPgalactose: ceramide galactosyltransferase from rat brain (1981), Methods Enzymol., 71, 521-527.
[Constantino-Ceccarini 1981] Constantino-Ceccarini, E.; Cestelli, A. A novel assay method for the biosynthesis of galactosyl- and glucosylceramides (1981), Methods Enzymol., 72, 384-391.
[Neskovic 1976] Neskovic, N.M.; Sarlieve, L.L.; Mandel, P. Brain UDPgalactose: ceramide galactosyltransferase Purification of a catalytically active protein obtained after proteolytic digestion (1976), Biochim. Biophys. Acta, 429, 342-351.
[Berardi 1988] Berardi, A.; Fabrizi, G.M.; Manetti, R.; Costantino-Ceccarini, E. Purification and characterization of UDP-gal:ceramide galactosyltransferase and reconstitution of its activity by incorporation into liposomes (1988), NATO ASI Ser. A, Life Sci., 150, 681-687.
[Bosio 1996a] Bosio, A.; Binczek, E.; Stoffel, W. Molecular cloning and characterization of the mouse CGT gene encoding UDP-galactose ceramide-galactosyltransferase (cerebroside synthetase) (1996), Genomics, 35, 223-226.
[Kapitonov 1997] Kapitonov, D.; Yu, R.K. Cloning, characterization, and expression of human ceramide galactosyltransferase cDNA (1997), Biochem. Biophys. Res. Commun., 232, 449-453.
[Bosio 1996b] Bosio, A.; Binczek, E.; Le Beau, M.M.; Fernald, A.A.; Stoffel, W. The human gene CGT encoding the UDP-galactose ceramide galactosyl transferase (cerebroside synthase): Cloning, characterization, and assignment to human chromosome 4, band q26 (1996), Genomics, 34, 69-75.
[Padmini 1989] Padmini, S.; Rao, P.S. UDP galactose:ceramide galactosyltransferase, CDP choline:1,2-diacyl-sn-glycerol phosphocholine transferase, and microsomal reductases in major regions of the developing rat brain in nutritional stress (1989), J. Neurosci. Res., 23, 310-315.
[Tencomnao 2001] Tencomnao, T.; Yu, R.K.; Kapitonov, D. Characterization of the human UDP-galactose:ceramide galactosyltransferase gene promoter (2001), Biochim. Biophys. Acta, 1517, 416-423.
[Schulte 1995] Schulte, S.; Stoffel, W. UDP galactose:ceramide galactosyltransferase and glutamate/aspartate transporter. Copurification, separation and characterization of the two glycoproteins (1995), Eur. J. Biochem., 233, 947-953.
[Fujino 1969] Fujino, Y.; Nakano, M. Enzymic synthesis of cerebroside from ceramide and uridine diphosphate galactose (1969), Biochem. J., 113, 573-575.
[Fewou 2005] Fewou, S.N.; Bussow, H.; Schaeren-Wiemers, N.; Vanier, M.T.; Macklin, W.B.; Gieselmann, V.; Eckhardt, M. Reversal of non-hydroxy:alpha-hydroxy galactosylceramide ratio and unstable myelin in transgenic mice overexpressing UDP-galactose:ceramide galactosyltransferase (2005), J. Neurochem., 94, 469-481.
[Sprong 2003] Sprong, H.; Degroote, S.; Nilsson, T.; Kawakita, M.; Ishida, N.; van der Sluijs, P.; van Meer, G. Association of the Golgi UDP-galactose transporter with UDP-galactose:ceramide galactosyltransferase allows UDP-galactose import in the endoplasmic reticulum (2003), Mol. Biol. Cell, 14, 3482-3493.
[Niimura 2010] Niimura, Y.; Moue, T.; Takahashi, N.; Nagai, K.I. Modification of sphingoglycolipids and sulfolipids in kidney cell lines under heat stress: Activation of monohexosylceramide synthesis as a ceramide scavenger (2010), Glycobiology, 20, 711-717.
[Rzechonek 2016] Rzechonek, A.; Cygan, M.; Blasiak, P.; Muszczynska-Bernhard, B.; Bobek, V.; Lubicz, M.; Adamiak, J. Expression of ceramide calactosyltransferase (UGT8) in primary and metastatic lung tissues of non-small-cell lung cancer (2016), Adv. Exp. Med. Biol., 952, 51-58 .
[Pannuzzo 2016] Pannuzzo, G.; Graziano, A.C.; Pannuzzo, M.; Masman, M.F.; Avola, R.; Cardile, V. Zoledronate derivatives as potential inhibitors of uridine diphosphate-galactose ceramide galactosyltransferase 8 A combined molecular docking and dynamic study (2016), J. Neurosci. Res., 94, 1318-1326 .